Organism: Pseudomonas aeruginosa PAO1
Location: Cytoplasm
General function: Involved in catalytic activity
Specific function: Catalyzes the rearrangement of 1-deoxy-D-xylulose 5- phosphate (DXP) to produce the thiazole phosphate moiety of thiamine. Sulfur is provided by the thiocarboxylate moiety of the carrier protein ThiS. In vitro, sulfur can be provided by H(2)S

## Gene Ontology
Function: catalytic activity
Process: cellular aromatic compound metabolic process; cellular metabolic process; metabolic process; thiamin and derivative metabolic process; thiamin biosynthetic process; thiamin metabolic process

Protein: Thiazole synthase (thiG, PA0381)